Reaction: 3 H(+) (MNXM1) + 5-nitro-o-toluidine (MNXM5456) + 3 NADPH (MNXM738702) = 3 NADP(+) (MNXM5) + 2,4-diaminotoluene (MNXM6679) + 2 H2O (WATER)
Mass and charge balanced.

The same reaction in each source database:
- KEGG: 2-Amino-4-nitrotoluene + 3 NADPH + 3 H+ <=> 2,4-Diaminotoluene + 3 NADP+ + 2 H2O
- ModelSEED: 3 NADPH + 3 H+ + 2-Amino-4-nitrotoluene = 2 H2O + 3 NADP + 2,4-Diaminotoluene

Names: R09240
EC numbers: 1.7.1.-
Source identifiers: KEGG R09240, ModelSEED rxn16102
MetaNetX MNXR112677
